SLU7: pathway-derived functional interactions
Reactome functional interaction network. Organism: Homo sapiens.

- SLU7 acts on [catalysis, same complex, shared input] C9ORF78, LENG1, NKAP, NXF1, NXF2, NXT1.
- SLU7 acts on [catalysis, shared input] CWF19L2, GCFC2, TFIP11.
- SLU7 acts on and is acted on by [catalysis, same complex, shared input] DHX15.
- SLU7 is acted on by [activation, shared input] AAAS, NDC1, NUP107, NUP133, NUP153, NUP155, NUP160, NUP188, NUP205, NUP210, NUP214, NUP35, NUP37, NUP42, NUP43, NUP50, NUP54, NUP58, NUP62, NUP85, NUP88, NUP93, NUP98, POM121, POM121C, RAE1, RANBP2, SEC13, SEH1L, TPR.
- SLU7 is acted on by [catalysis, same complex, shared input] ACIN1, ALYREF, AQR, BCAS2, BUD31, CASC3, CCDC12, CDC40, CDC5L, CHERP, CLP1, CPSF6, CPSF7, CRNKL1, CTNNBL1, CWC15, CWC22, DDX39B, DDX46, DDX5, DHX38, EFTUD2, EIF4A3, FUS, GTF2F1, GTF2F2, HNRNPA1, HNRNPA2B1, HNRNPA3, HNRNPC, HNRNPD, HNRNPF, HNRNPH1, HNRNPH2, HNRNPK, HNRNPL, HNRNPM, HNRNPR, HNRNPU, HSPA8, ISY1, MAGOH, MAGOHB, MTREX, NCBP1, NCBP2, NUDT21, PCBP1, PCBP2, PCF11, PHF5A, PLRG1, PNN, POLR2A, POLR2B, POLR2C, POLR2D, POLR2E, POLR2F, POLR2G, POLR2H, POLR2I, POLR2J, POLR2K, POLR2L, PPIE, PPIG, PPIL1, PPIL2, PPIL3, PPIL4, PPWD1, PQBP1, PRCC, PRPF19, PRPF8, PTBP1, PUF60, RBM10, RBM17, RBM22, RBM8A, RBMX, RNPS1, SAP18, SMNDC1, SNRNP200, SNRNP40, SNRPA1, SNRPB, SNRPB2, SNRPD1, SNRPD2, SNRPD3, SNRPE, SNRPF, SNRPG, SNRPN, SNW1, SRRM1, SRRM2, SRRT, SRSF1, SRSF10, SRSF11, SRSF12, SRSF2, SRSF3, SRSF4, SRSF5, SRSF6, SRSF7, SRSF8, SRSF9, SYF2, TRA2B, U2SURP, UPF3B, WBP11, XAB2, YBX1, ZNF830.
- SLU7 is acted on by [catalysis, shared input] CWC25, DHX35, GPATCH1, NSRP1, WDR70, YJU2.
- SLU7 is functionally linked, without direction, to [same complex, shared input] CACTIN, CHTOP, DDX39A, DDX41, DHX8, FAM32A, FAM50A, POLDIP3, PRKRIP1, PRPF18, SARNP, SDE2, STEEP1, THOC1, THOC2, THOC3, THOC5, THOC6, THOC7, ZC3H11A.
- SLU7 is functionally linked, without direction, to [same complex] CPSF1, CPSF2, CPSF3, CPSF4, CSTF1, CSTF2, CSTF2T, CSTF3, FIP1L1, PABPN1, PAPOLA, SYMPK, U2AF1, U2AF1L4, U2AF2, WDR33.